Pathway: coenzyme A biosynthesis
Organism: Methanoculleus marisnigri (strain ATCC 35101 / DSM 1498 / JR1)

Class: Cofactor biosynthesis

Member: GTP-dependent dephospho-CoA kinase, gene Memar_2244, UniProt A3CXR7, EC 2.7.1.237
  3'-dephospho-CoA + GTP = GDP + CoA + H(+) [RHEA:61156]
  Evidence for the pathway: by sequence model
Member: Probable L-tyrosine/L-aspartate decarboxylase, gene mfnA (Memar_1848), UniProt A3CWM4, EC 4.1.1.11, 4.1.1.25
  L-tyrosine + H(+) = tyramine + CO2 [RHEA:14345]
  L-aspartate + H(+) = beta-alanine + CO2 [RHEA:19497]
  Cofactors: pyridoxal 5'-phosphate
  Evidence for the pathway: by sequence model
